MNXR175671: pteridine oxidase

Reaction: UNKNOWN + 2-amino-4,7-dihydroxypteridine = 2-amino-4-hydroxypteridine + O2
Not balanced or not checked.
Compounds:
- UNKNOWN (MNXM1104964; seedM:cpd28297)
- 2-amino-4,7-dihydroxypteridine (MNXM739712; chebi:16713), C6H5N5O2, charge 0, SMILES NC1=NC(O)=C2N=CC(O)=NC2=N1
- 2-amino-4-hydroxypteridine (MNXM2922; chebi:18265), C6H5N5O, charge 0, SMILES NC1=NC(O)=C2N=CC=NC2=N1
- O2 (MNXM735438; chebi:15379), O2, charge 0, SMILES O=O
EC numbers: 1.17.3.1 (pteridine oxidase)

The same reaction in each source database:
- ModelSEED rxn20634 (pteridine oxidase; 2-amino-4-hydroxypteridine:oxygen oxidoreductase (7-hydroxylating); PTERIDINE-OXIDASE-RXN.c): O2 + Pterin = Isoxanthopterin + UNKNOWN
